L-homocysteine biosynthesis in Pseudomonas savastanoi pv. phaseolicola (strain 1448A / Race 6) (Pseudomonas syringae pv. phaseolicola (strain 1448A / Race 6))

Class: Amino-acid biosynthesis

Sub-pathway: L-homocysteine from S-adenosyl-L-homocysteine
Step 1 of 1: Adenosylhomocysteinase, gene ahcY (PSPPH_0451), UniProt Q48PB5, EC 3.13.2.1
  S-adenosyl-L-homocysteine + H2O = L-homocysteine + adenosine [RHEA:21708]
  Cofactors: NAD(+)
  Location: Cytoplasm
  Function: May play a key role in the regulation of the intracellular concentration of adenosylhomocysteine.
  Evidence for the pathway: by sequence model
